Relations of Homo sapiens VCPIP1 in PhosphoSitePlus, through Pathway Commons

VCPIP1 has its phosphorylation controlled by CDK1 [PMID 15037600, 19413330, 20363803, 21552520, 21712546, 21983960 and 19 more].